Pathway figure: Schematic diagram of anthocyanin synthesis pathway and expression changes in related structural genes in asparagus
Paper: AoMYB114 transcription factor regulates anthocyanin biosynthesis in the epidermis of tender asparagus stems. Yanwen Li, et al. Front Plant Sci. 2025;16(NA). PMC11876374, F5
Text mining of the figure suggests these Homo sapiens genes: PAM, LRIT1, SHCBP1, LYST, SLCO6A1, GSTK1, GSTA1, GSTA2, GSTA3, GSTA4, GSTA5, GSTM1, GSTM2, GSTM3, GSTM4, GSTM5, GSTO1, GSTO2, GSTP1, GSTT1, GSTT2, GSTZ1, GSTT2B

Caption: (A) Schematic diagram of anthocyanin synthesis pathway and expression changes in related structural genes in asparagus. Red (upregulated) and blue (downregulated) in the heatmap represent the gene expression trends. * indicates that the gene is DEG. (B) RT-qPCR analysis of the key pathway genes. The bar graph represents the relative expression of genes in RT-qPCR, and the triangular curve represents the RNA sequencing data. Each column represents the mean ± standard deviation (SD). T-test at the significance level (p < 0.05), with different letters (a, b, and c) indicating significant differences and the same letters indicating non-significant differences
